BN promotes differentiation of MC3T3-E1 cells into osteoblasts
Regulation of bone formation by baicalein via the mTORC1 pathway. Sheng-fa Li, et al. Drug Des Devel Ther. 2015;9:5169-5183. PMC4572734, F7

BN promotes differentiation of MC3T3-E1 cells into osteoblasts. mTORC1 signaling favors maturation and survival of osteoblasts, and promotes expression of OCN and RUNX2.Abbreviations: BN, baicalein; mTORC1, mammalian target of rapamycin complex 1; OCN, osteocalcin; RUNX2, runt-related transcription factor 2.

Possible Homo sapiens genes, matched automatically to the figure's text: MTOR, SGK1, BGLAP, DLX4, RPTOR, RUNX2
